Complex: HDAC3-HDAC9 complex
Species: Homo sapiens
Database: CORUM
Description: The HDAC9 gene encodes multiple protein isoforms, some of which display distinct cellular localization patterns. For example, full-length HDAC9 is localized in the nucleus, but the isoform lacking the region encoded by exon 7 is in the cytoplasm. HDAC9 interacts and co-localizes with other HDACs and with a number of transcriptional repressors and co-repressors (PMID: 12590135).
Functions: histone deacetylase complex; histone deacetylase activity; histone deacetylase binding
Cell line: human brain, HEK293T cells
Purification: coimmunoprecipitation; gst pull down; western blot; flag tag
Reference: PMID 12590135

Subunits (2):
- HDAC3 (histone deacetylase 3): Histone deacetylase 3
- HDAC9 (histone deacetylase 9): Histone deacetylase 9
